Type: synthetic organic

Targets:
GPR61 [GPR61] (agonist, inverse agonist; pKi 9.7; human; PMID 41834467)
GPR61 [Gpr61] (agonist, inverse agonist; pIC50 7.7; mouse; PMID 9624146)
GPR61 [GPR61] (agonist, inverse agonist; pIC50 8.2; human; PMID 9624146)
GPR61 [Gpr61] (agonist, inverse agonist; pKi 9.1; mouse; PMID 41834467)

Ligand: GPR61 inverse agonist 15